Microbiota-Gut-Brain Communication in the SARS-CoV-2 Infection
Microbiota-Gut-Brain Communication in the SARS-CoV-2 Infection. Luana M. Manosso, et al. Cells. 2021 Aug;10(8):1993. PMC8391332, F1

Possible mechanisms involved with microbiota changes and neuropsychiatric conditions in COVID-19. Individuals affected by SARS-Cov-2 have changes in lung microbiota, as well as changes in the gut microbiota, dysbiosis, and gastrointestinal symptoms. SARS-Cov-2 enters the respiratory system and systemic circulation but can also access other organs and systems, including gastrointestinal and central nervous systems. The main mechanism of entry of the virus into cells is mediated by the angiotensin-converting enzyme 2 (ACE-2) receptor, which is widely expressed in these systems. The virus itself is not the only factor associated with the COVID-19 severity; it is believed that elevated inflammatory markers, such as chemokine (C-X-C motif) ligand-10 (CXCL-10), interleukin-6 (IL-6), tumor necrosis factor-alpha (TNF-α), and C-reactive protein (CRP) and increased neutrophil-to-lymphocyte rate are also involved in disease severity. Systemic exacerbated inflammation could lead to an increase in blood–brain-barrier (BBB) permeability, leading to neuroinflammation. In addition, the virus can also activate microglia cells, leading to increased cytokines release and astrocyte activation, which are associated with the development and progression of mood disorders, including depression. These effects also can elevate protein aggregates that are involved in the pathophysiology of neurodegenerative diseases, such as Parkinson’s and Alzheimer’s diseases. In the small intestine, ACE-2 receptor is necessary for the surface expression of the neutral amino acid transporter B0AT1 (SLC6A19). Tryptophan (TRP) is mainly absorbed via the B0AT1/ACE2 transport pathway and induces the activation of the mammalian target of the rapamycin (mTOR) pathway, which regulates the expression of antimicrobial peptides, which are important to maintain an ideal microbiota in the large intestine. Thus, the block of this pathway by SARS-CoV-2 binding in the ACE-2 receptor could lead to inflammation and microbiota changes, which can be associated with the COVID-19 severity. There is bidirectional communication between brain and gut; thus, dysbiosis and exacerbated inflammation induced by COVID-19 could affect the brain and increase the risk of mood disorders and neurodegenerative diseases. Probiotic treatment could be an alternative treatment since it can reduce inflammation and improve gut microbiota. Images were extracted from Biorender app.

Text mining of the figure suggests these Homo sapiens genes: ACE2, CXCL10, CRP, MTOR
Text mining of the figure suggests these Mus musculus genes: Ace2, Cxcl10, Crp, Mtor
